Pathway figure: Hypofibrinolysis in type 2 diabetes and its clinical implications: from mechanisms to pharmacological modulation
Paper: Hypofibrinolysis in type 2 diabetes and its clinical implications: from mechanisms to pharmacological modulation. Agata Hanna Bryk-Wiązania, et al. Cardiovasc Diabetol. 2021;20:191. PMC8459566, F1
Candidate Homo sapiens genes, from OCR of the figure and alias matching: CRP, TF, IRS1, C3, MPO, PLN, VWF, PLG

Caption: Mechanisms involved in hypofibrinolysis in type 2 diabetes mellitus (T2DM) patients. The main contributors to hypofibrinolysis in T2DM are platelet activation, endothelial cells (ECs) dysfunction, enhanced thrombin generation, proinflammatory state, increased fibrinogen level along with its modifications, and altered fibrin structure. Obesity represented by high body mass index (BMI), hyperinsulinemia, and hyperglycemia (high glucose, Glc) all lead to platelet activation reflected by increased release of thromboxane A2 (TXA2), P-selectin, plasminogen activator inhibitor 1 (PAI-1), and platelet microparticles (PMPs). Another contributor to platelet activation is oxidative stress, which is reflected by increased synthesis of F2-isoprostane 8-iso-prostaglandin F2α (8-iso-PGF2α), a product of low-density-lipoprotein (LDL) cholesterol peroxidation, represented by oxidized LDL (oxLDL). Down-regulation of the insulin receptor substrate 1 (IRS-1) and phosphatidylinositol 3-kinase (PI3K) pathways with enhancement of mitogen-activated protein kinase (MAPK) result in decreased nitric oxide (NO) synthesis and increased PAI-1 release, leading to endothelial dysfunction. Advanced glycation end-products (AGE) stimulate overactive NADPH oxidases (NOX), reactive oxygen species (ROS)-producing enzyme complexes, which in turn generates tissue factor (TF) in ECs. AGE stimulate monocytes (Mo)/macrophages (Ma) to produce increased amounts of TF. Another source of TF are the vascular smooth muscle cells (VSMCs). Increased TF initiates the extrinsic pathway of coagulation and together with factor VII (VIIa, activated factor VII) lead to enhanced thrombin generation. Weibel-Palade bodies release increased amounts of von Willebrand factor (vWF), which along with increased factor VIII (VIIIa, activated factor VIII) and factor IX (IXa, activated factor IX), form the intrinsic pathway of thrombin generation. Increase in both components of the prothrombinase complex, activated factor X (Xa) and V (Va). Other factors underlying enhanced thrombin generation are central obesity represented by increased waist-hip circumference (WHC) ratio, elevated C-reactive protein (CRP), low glycemia, and time since T2DM diagnosis exceeding 5 years. Hyperglycemia, increased interleukins 6 and 8 (IL-6 and IL-8), along with ROS stimulate neutrophils to form the neutrophil extracellular traps (NETs), with an important stage of chromatin decondensation mediated by peptidylarginine deiminase 4 (PAD4), followed by a release of nuclear components depicted in light blue, i.e., cell-free DNA (cfDNA), citrullinated histone H3 (H3Cit), and granular components depicted in dark blue, i.e., myeloperoxidase (MPO) and neutrophil elastase (NE). Obesity represented by increased BMI elevates both CRP and complement C3 (C3) levels. IL-6 and insulin resistance contribute to elevated fibrinogen concentration, while hyperglycemia and ROS result in posttranslational modifications, such as fibrinogen glycation (–Glc) and oxidation (–ROS). The fibrin network formed from modified fibrinogen, with increased amounts of incorporated α2-antiplasmin (a2AP), NETs, and complement C3, characterized by enhanced crosslinking by factor XIII (FXIII), dense and less permeable, being composed of thinner and highly branched fibrin fibers. Additionally, increased amount of polyhedrocytes are found in the contracted thrombi of diabetic patients. Decreased plasmin generation, diminished binding of plasminogen and tissue plasminogen activator (tPA) to fibrin, along with increased PAI-1, originating from adipocytes and hepatocytes, are also involved in hypofibrinolysis observed in T2DM. Glycation of plasminogen was reported in type 1 diabetes mellitus patients and therefore is marked with asterisks. α2-antiplasmin is another protein implicated in fibrinolysis and found to be glycated in T2DM. FDP, fibrin degradation products
